A glycan

[Properties]
Mass: 338.4
Composition: (LFuc2Me3Me)1 (LRha)1

The glycan described above: (LFuc2Me3Me)1 (LRha)1
KEGG glycan G09786

[Cross-references]
CCSD
GlyTouCan: G66255IB
JCGGDB: JCGG-STR014954
